An enzyme

## Reaction
geranylgeranyl diphosphate = (5R,12R,14S)-dolasta-1(15),8-diene + diphosphate

## Reactions in KEGG
Geranylgeranyl diphosphate <=> (5R,12R,14S)-Dolasta-1(15),8-diene + Diphosphate (R13229)

## Substrates
geranylgeranyl diphosphate

## Products
(5R,12R,14S)-dolasta-1(15),8-diene; diphosphate

This enzyme is dolasta-1(15),8-diene synthase.
EC 4.2.3.214
Class: Lyases > Carbon-oxygen lyases > Acting on phosphates
Systematic name: geranylgeranyl-diphosphate diphosphate-lyase [cyclizing, dolasta-1(15),8-diene-forming]
Also called: Cg113742 (gene name); CgDS

## Comment
Isolated from Colletotrichum gloeosporioides, a pathogenic fungus that causes bitter rot in variety of crops.

## Orthologs
dolasta-1(15),8-diene / delta-araneosene synthase (DS, K27203)

## History
EC 4.2.3.214 created 2023

## References
Bian G et al. A Clade II-D Fungal Chimeric Diterpene Synthase from Colletotrichum gloeosporioides Produces Dolasta-1(15),8-diene. Angew Chem Int Ed Engl 57:15887-15890 (2018) PMID:30277637
